A pathway in Bos taurus.

How the pathway is wired:
- MAP3K7IP1 (TAB1) is linked to MAP3K7 (PMID 22307082)
- MAP3K7 is linked to TAB2
- MAP3K7 -> MAP3K14
- TAB2 is linked to TAB3
- MAP3K14 -> CHUK
- CHUK is linked to TANK
- CHUK -> IKBKB
- TANK is linked to IKBKB
- IKBKB -> MAP3K8
- MAP3K8 -> MAPK11
- MAP3K8 -> MAPK14
- MAP3K8 -> (MAPK8, MAPK9, MAPK10)
- MAP3K8 -> (MAPK3, MAPK1)
- MAP3K8 -> MAP2K2
- MAPK11 -> MAPKAPK2
- MAPK11 -> RPS6KA5
- MAPK11 -> ATF2
- MAPK11 -> ELK1
- MAPK11 -> MBP
- MAPK11 -> MKNK1
- MAPKAPK2 -> HSP27
- RPS6KA5 -> CREB341
- RPS6KA5 -> Histone H3
- CREB341 -> [Modification] [nucleus]
- Histone H3 -> [cyclinD1 etc.] [nucleus]
- ATF2 -> [Modification] [nucleus]
- MKNK1 -> EIF4E
- EIF4E -> [Translation]
- MAPK14 -> MAPKAPK2
- MAPK14 -> RPS6KA5
- MAPK14 -> ATF2
- MAPK14 -> ELK1
- MAPK14 -> MBP
- MAPK14 -> MKNK1
- (MAPK8, MAPK9, MAPK10) -> ATF2
- (MAPK8, MAPK9, MAPK10) -> ELK1
- (MAPK8, MAPK9, MAPK10) -> MAPK9
- (MAPK8, MAPK9, MAPK10) -> FOS
- MAPK9 is linked to FOS
- MAPK9 -> [B-defensin2 etc] [nucleus]
- FOS -> [B-defensin2 etc] [nucleus]
- (MAPK3, MAPK1) -> RPS6KA5
- (MAPK3, MAPK1) -> ATF2
- (MAPK3, MAPK1) -> ELK1
- (MAPK3, MAPK1) -> MBP
- (MAPK3, MAPK1) -> MKNK1
- (MAPK3, MAPK1) -> FOS
- (MAPK3, MAPK1) -> c-Myc
- (MAPK3, MAPK1) -> MKNK2
- c-Myc -> [Cell Cycle] [nucleus]
- MAP2K2 -> (MAPK3, MAPK1)
- IL1A -> IL1R1
- IL1A -> IL1RAP
- IL1R1 -> IRAK1
- IL1R1 -> MYD88
- IL1R1 -> TOLLIP
- IL1R1 is linked to IL1RAP
- IRAK1 is linked to IRAK2
- IRAK2 is linked to TRAF6
- TRAF6 -> MEKK3
- TRAF6 -> MAP3K1
- TRAF6 -> (MAP3K7IP1 (TAB1), MAP3K7, TAB2, TAB3)
- TRAF6 is linked to TOLLIP
- TRAF6 -> IRF7
- MEKK3 -> MAP2K3
- MEKK3 -> MAP2K6
- MEKK3 -> MAP2K4
- MEKK3 -> MAP2K7
- MAP2K3 -> MAPK11
- MAP2K3 -> MAPK14
- MAP2K6 -> MAPK11
- MAP2K6 -> MAPK14
- MAP2K4 -> MAPK11
- MAP2K4 -> MAPK14
- MAP2K4 -> (MAPK8, MAPK9, MAPK10)
- MAP2K7 -> (MAPK8, MAPK9, MAPK10)
- MAP3K1 -> MAP2K3
- MAP3K1 -> MAP2K6
- MAP3K1 -> MAP2K4
- MAP3K1 -> MAP2K7
- MAP3K1 -> MAP2K1
- MAP3K1 -> CHUK
- MAP2K1 -> (MAPK3, MAPK1)
- IRF7 -> [IFNalpha/beta] [nucleus]
- MYD88 is linked to IRAK1
- MYD88 is linked to IRAK2
- MYD88 is linked to TRAF6
- MYD88 is linked to IRAK4
- MYD88 -> IRF7
- IRAK4 is linked to IRAK2
- IRAK4 is linked to TRAF6
- IL1RAP -> IRAK1
- IL1RAP -> MYD88
- IL1RAP -> TOLLIP
- (CHUK, TANK, IKBKB) -> NFKB1
- (CHUK, TANK, IKBKB) -> BIKBA (NFKBIA)
- (CHUK, TANK, IKBKB) -> NFKBIB
- (CHUK, TANK, IKBKB) -> (NF-kappaB p50, RELA)
- NFKB1 -> MAP3K8
- BIKBA (NFKBIA) -> (NF-kappaB p50, RELA)
- (NF-kappaB p50, RELA) -> [IL1,8,6, TNFa, IFNg, COX2, iNOS] [nucleus]
- NFKBIB -> (NF-kappaB p50, RELA)
- NF-kappaB p50 is linked to RELA

Members (47): IL1A, IL1R1, IRAK1, IRAK2, MYD88, IRAK4, TOLLIP, TRAF6, IRF7, MAP3K1, TAB1, MAP3K7, NFKB1, MAP2K3, MAP3K14, CHUK, MAPK11, MAPK8, MAPK3, NFKBIA, MAP3K8, MAPKAPK2, RPS6KA5, ELK1, MBP, HSP27, RELA, IL1RAP, TAB2, TAB3, MAP2K6, MAP2K4, MAP2K7, MAP2K1, MAP2K2, TANK, IKBKB, MAPK14, MAPK9, MAPK10, MAPK1, NFKBIB, ATF2, MKNK1, FOS, MKNK2, EIF4E

Pathway name: Interleukin-1 (IL-1) structural pathway
Organism: Bos taurus. WikiPathways WP3178.
This pathway was inferred from Homo sapiens pathway WP2637 with a 90.0% conversion rate.
Classified as: signaling pathway; interleukin-1 signaling pathway

Pathway published in http://www.ploscompbiol.org/article/info%3Adoi%2F10.1371%2Fjournal.pcbi.1003470
IL-1 signaling pathway reconstructed by combining related pathways and information from the literature.
This detailed map of IL-1 signaling presents the protein-protein interactions and the resulting cellular events. The colored nodes represent proteins having experimentally identified 3D structures and the white nodes are the proteins without 3D structures. The edges represent protein-protein interactions (straight/dashed arrows relate to available/unavailable 3D structures of proteins) or associations leading to cellular events such as cell cycle or gene expression (dashed arrows beginning with circular heads).
doi:10.1371/journal.pcbi.1003470.g002

Linked pathways: IFNalpha/beta; IL1,8,6, TNFa, IFNg, COX2, iNOS; B-defensin2 etc; cyclinD1 etc.; Modification; Cell Cycle; Translation
References:
- Chang L et al. (2001) Mammalian MAP kinase signalling cascades. Nature. PMID 11242034
- Dunn E et al. (2001) Annotating genes with potential roles in the immune system: six new members of the IL-1 family. Trends Immunol. PMID 11574261
- Pizarro TT et al. (2007) Cloning IL-1 and the birth of a new era in cytokine biology. J Immunol. PMID 17442919
- Sims JE et al. (2001) A new nomenclature for IL-1-family genes. Trends Immunol. PMID 11574262
- Martinon F et al. (2009) The inflammasomes: guardians of the body. Annu Rev Immunol. PMID 19302040
- Lawson C et al. (2007) Increased expression of interleukin-1 receptor type 1 in active endometriotic lesions. Reproduction. PMID 17244752
- Acuner Ozbabacan SE et al. (2014) The Structural Pathway of Interleukin 1 (IL-1) Initiated Signaling Reveals Mechanisms of Oncogenic Mutations and SNPs in Inflammation and Cancer. PLoS Comput Biol. PMID 24550720
- Pathak S et al. (2012) O-GlcNAcylation of TAB1 modulates TAK1-mediated cytokine release. EMBO J. PMID 22307082